Pathway figure: The Potential Impact of Up-Front Drug Sensitivity Testing on India’s Epidemic of Multi-Drug Resistant Tuberculosis
Paper: The Potential Impact of Up-Front Drug Sensitivity Testing on India’s Epidemic of Multi-Drug Resistant Tuberculosis. Kuldeep Singh Sachdeva, et al. PLoS One. 2015;10(7):e0131438. PMC4488842, F1

Caption: Infections are stratified by smear, drug sensitivity, HIV co-infection and history of previous treatment. TB care stages (diagnosis and treatment) are stratified by public and private sectors. ‘FL’ and ‘SL’ denote first- and second-line treatment, respectively. Outgoing dashed lines indicate the loss of patients from the care seeking pathway. These patients reenter the care seeking pathway after a given delay, represented by the incoming dashed line at top right. The red lines indicate the effects of Xpert: that is, to bypass the interval for suspecting and testing for MDR-TB, and to enable wider uptake of upfront drug sensitivity testing. Individuals who are cured are assumed to be non-infectious until death, relapse or reinfection. In the latter two cases, they re-enter the infected, pre-care seeking compartment.
